Reaction: thiamine diphosphate + ADP = Adenosine thiamine triphosphate + phosphate
Not balanced or not checked.
Compounds:
- thiamine diphosphate (MNXM256; chebi:58937), C12H16N4O7P2S, charge -2, SMILES CC1=NC(N)=C(C[N+]2=CSC(CCOP(=O)([O-])OP(=O)([O-])[O-])=C2C)C=N1
- ADP (MNXM40333; chebi:456216), C10H12N5O10P2, charge -3, SMILES NC1=NC=NC2=C1N=CN2[C@@H]1O[C@H](COP(=O)([O-])OP(=O)([O-])[O-])[C@@H](O)[C@H]1O
- Adenosine thiamine triphosphate (MNXM737219; biggM:athtp)
- phosphate (MNXM9; chebi:43474), HO4P, charge -2, SMILES [H]OP(=O)([O-])[O-]

The same reaction in each source database:
- BiGG: Adenosine thiamine triphosphate + Phosphate = ADP C10H12N5O10P2 + H+ + Thiamine diphosphate

Names: ThDP adenylyl transferase
EC numbers: 2.7.7
Source identifiers: BiGG ThDPAT
MetaNetX MNXR146619
